Kinetic measurements of one enzymatic reaction
Mus musculus: 1,5-anhydro-D-fructose reductase (EC 1.1.1.263), Akr1e2 (Q9DCT1). Source: Mouse AKR1E1 is an ortholog of pig liver NADPH dependent 1,5-anhydro-D-fructose reductase (PMID 18323634).
  - forward direction; tissue liver; rate law Michaelis-Menten; recombinant; pH 7, 37 °C; concentration(1,5-Anhydro-D-fructose) 0.00015 to 0.003 M, Vmax 9.5e-09 mol/s, kcat 9.3 s^-1, Km(1,5-Anhydro-D-fructose) 0.00102 M, concentration(NADPH) 0.004 M

Reaction: NADPH + 1,5-Anhydro-D-fructose <-> NADP+ + 1,5-Anhydro-D-glucitol (SABIO-RK)
KEGG Reaction: R05682
MetaNetX Reaction: MNXR109762
Rhea Reaction: 20665
MetaCyc Reaction: 1.1.1.263-RXN